Organisms with evidence: Methanosarcina, Methanosarcina acetivorans, Methanosarcina barkeri, Methanosarcina thermophila, Methanosarcina TM-1
Source: MetaCyc
The source copy stores no step order; order and directions below are inferred from shared metabolites.

Steps:
1. a [methyl-Co(III) trimethylamine-specific corrinoid protein] + coenzyme M => methyl-CoM + a [Co(I) trimethylamine-specific corrinoid protein] + H+ (EC 2.1.1.247)
   enzyme: methylated MttC protein:CoM methyltransferase [Methanosarcina barkeri], encoded by mtbA (O30640)
   follows step 2
2. trimethylamine + a [Co(I) trimethylamine-specific corrinoid protein] + H+ => a [methyl-Co(III) trimethylamine-specific corrinoid protein] + dimethylamine (EC 2.1.1.250)
   enzyme: trimethylamine methyltransferase [Methanosarcina barkeri], encoded by mttB (O93658)

Genes (2): mtbA, mttB

Pathway name: methanogenesis from trimethylamine

Identifier: PWY-5250
Pathway class: Methanogenesis
Part of: superpathway of methanogenesis
Expected taxonomic range: Euryarchaeota
References: PMID 9195968, 10852929, 8617801, 9006042, 15882413, 9654068, 6615129, 6438059, 9654067, 8352643

Summary:
General Background

Methanogenesis, the biological production of methane, is an anaerobic respiration process carried out by the methanogens, a group of microorganisms belonging to the Archaea domain. These organisms account for most of the biogenic methane production, which is estimated at 5x1014 g of methane per year.

Methanogenic pathways utilize a small group of fermentation products formed by other anaerobes as electron donors and acceptors. Typical electron donors are H2, formate, and one of several alcohols, such as ethanol, isopropanol, 2-butanol, or 3-methylbutanol. Typical electron acceptors are C-1 substrates (carbon-containing compounds that lack carbon-carbon bonds) such as CO2, methanol, and several different methylamines and methylsulfides. Acetate is a special methanogenic substrate, as it serves as both the electron donor and the electron acceptor after being split into two parts (see methanogenesis from acetate). Most of the methane in nature originates from acetate.

There are three main types of methanogenic pathways: the pathway from H2 and CO2 (see methanogenesis from H2 and CO2), the aceticlastic pathway from acetate (see methanogenesis from acetate), and methanogenesis from methylated C1 compounds. All pathways involve the transfer of a methyl group from the terminal acceptor to coenzyme M, forming methyl-CoM, which is then disproportionated into methane and CO2: One in four methyl-CoM molecules is oxidized to CO2 (see methyl-coenzyme M oxidation to CO2), providing the six electrons that are required for the reduction of three methyl-CoM molecules to methane (see methyl-coenzyme M reduction to methane) [PMID 15882413].

Methanogenic pathways do not afford substrate level phosphorylation. Moreover, in the aceticlastic pathway an ATP molecule is spent for acetyl-CoA formation. Instead, ATP is formed by a chemiosmotic mechanism. The CoB-CoM heterodisulfide, which is produced during methane formation (see methyl-coenzyme M reduction to methane), is restored into coenzyme B and coenzyme M by the action of two membrane-bound dehydrogenases ( F420H2 dehydrogenase and F420 non-reducing hydrogenase I), both of which translocate protons across the memberane (see coenzyme B/coenzyme M regeneration). The translocation results in a proton gradient that energizes ATP synthase enzymes.

About This Pathway

Methanosarcina barkeri is one of the few methanogenic species that are capable of methylotrohpic methanogenesis, and can grow on various methyl-containing substrates such as acetate, methanol, methylthiols and methylamines as a sole energy source.

The pathways for methanogenesis from methylated C1 compounds follow a similar route. Methyl transfer from the electron acceptor to coenzyme M is carried out by enzyme systems composed of three polypeptides: a protein that binds a corrinoid prosthetic group [PMID 9654068], and two methyltransferases, named MT1 and MT2. MT1 and the corrinoid protein form a tight heterodimeric complex. When the substrate binds to this complex, MT1 catalyzes the transfer of the methyl group from the substrate to the corrinoid group. MT2 then transfers the methyl group from the corrinoid to coenzyme M [PMID 6438059]. Individual MT1 and corrinoid-binding proteins are highly specific for their respective substrate, and exhibit little or no activity with similar substrates [PMID 6615129, 9195968, 9006042, 9654067, 10852929].

Reconstitution of trimethylamine-dependent coenzyme M (CoM) methylation showed that three polypeptides were involved - trimethylamine--corrinoid protein Co-methyltransferase, trimethylamine-specific corrinoid protein and methylated [methylamine-specific corrinoid protein]:coenzyme M methyltransferase.

The first two proteins, of sizes 52 and 26 kDa, respectively, copurified as a single trimethylamine methyltransferase (TMA-MT). Gel permeation of the TMA-MT fraction demonstrated that the 52- kDa methyltransferase eluted with an apparent molecular mass of 280 kDa, suggesting a multimeric structure. The 26-kDa corrinoid protein eluted primarily as a monomer, although a small fraction of it eluted with the 280-kDa peak, indicating that the two proteins weakly associate [PMID 9006042].

The third protein, methylated [methylamine-specific corrinoid protein]:coenzyme M methyltransferase (also known as MT2-A) was first discovered during studies of methanogenesis from acetate, but was later shown not to be involved in metabolism of acetate. Rather, it was found that MT2-A was the major isoform present in cells grown on trimethylamine [PMID 8352643], and subsequent studies showed that this form was functioning in methanogenesis of all three methylated amine substrates [PMID 8617801].
